2-Amino-1,2-bis(p-chlorophenyl)ethanol
KEGG compound C15427

[Properties]
* Formula: C14H13Cl2NO
* Exact mass: 281.0374
* Mol weight: 282.1651

[Cross-references]
* PubChem: 17396424
* ChEBI: 79927
* NIKKAJI: J2.794.454J
